Type: protein
Organism: Homo sapiens

Curated causal relations that act on it:
1. SATB1 (DNA-binding protein SATB1) increases the expression of [this protein] by transcriptional regulation (indirect).
  Evidence (PMID 17343824; Homo sapiens, K-562 cell): We found 59 up-regulated and 75 down-regulated genes in the K562-SATB1 cells that were not observed in the K562 cells. Partial genes that have special biological functions are listed in Table 1.

Regulated entity: IGFBP2
Identifier: P18065
Protein name: Insulin-like growth factor-binding protein 2